FCF1 (SGD:S000002747)
Organism: Saccharomyces cerevisiae S288C
Type: Gene Ontology causal activity model

Annotated activities:
- FCF1 has RNA endonuclease activity [direct assay: PMID 27034467]
- FCF1 acts in endonucleolytic cleavage in 5'-ETS of tricistronic rRNA transcript (SSU-rRNA, 5.8S rRNA, LSU-rRNA) [mutant phenotype: PMID 16762320]
- FCF1 acts in endonucleolytic cleavage in ITS1 to separate SSU-rRNA from 5.8S rRNA and LSU-rRNA from tricistronic rRNA transcript (SSU-rRNA, 5.8S rRNA, LSU-rRNA) [mutant phenotype: PMID 16769905]
- FCF1 acts in endonucleolytic cleavage to generate mature 5'-end of SSU-rRNA from (SSU-rRNA, 5.8S rRNA, LSU-rRNA) [mutant phenotype: PMID 16769905]
- FCF1 has zinc ion binding [automatically integrated combinatorial: PMID 30358795]
Other statements:
- FCF1 (located in nucleolus) [direct assay: PMID 16769905]
- FCF1 (part of small-subunit processome) [direct assay: PMID 16769905]
- endonucleolytic cleavage in 5'-ETS of tricistronic rRNA transcript (SSU-rRNA, 5.8S rRNA, LSU-rRNA)
- endonucleolytic cleavage in ITS1 to separate SSU-rRNA from 5.8S rRNA and LSU-rRNA from tricistronic rRNA transcript (SSU-rRNA, 5.8S rRNA, LSU-rRNA)
- endonucleolytic cleavage to generate mature 5'-end of SSU-rRNA from (SSU-rRNA, 5.8S rRNA, LSU-rRNA)